Pitavastatin
KEGG compound C13334
Also called: (3R,5S,E)-7-(2-cyclopropyl-4-(4-fluorophenyl)quinolin-3-yl)-3,5-dihydroxyhept-6-enoate

[Properties]
- Formula: C25H23FNO4
- Exact mass: 420.1611
- Mol weight: 420.45

[Pathways]
- HMG-CoA reductase inhibitors (map07024)

[Cross-references]
- CAS: 147511-69-1
- PubChem: 586078
- ChEBI: 32020 71260
- PDB-CCD: PV9[PDBj]
